MNXR120821: reaction in the MetaNetX namespace

Reaction: S-adenosyl-L-homocysteine + C37-phenolphthiocerol A + H(+) = S-adenosyl-L-methionine + C36-phenolphthiotriol A
Mass and charge balanced.
Compounds:
- S-adenosyl-L-homocysteine (MNXM1102167; chebi:57856), C14H20N6O5S, charge 0, SMILES NC1=NC=NC2=C1N=CN2[C@@H]1O[C@H](CSCC[C@H]([NH3+])C(=O)[O-])[C@@H](O)[C@H]1O
- C37-phenolphthiocerol A (MNXM167363; metacycM:CPD-18658), C37H68O4, charge 0, SMILES CC[C@@H](OC)[C@@H](C)CCCC[C@@H](O)C[C@H](O)CCCCCCCCCCCCCCCCCCC1=CC=C(O)C=C1
- H(+) (MNXM1; mnx:PROTON), H, charge 1, SMILES [H+]
- S-adenosyl-L-methionine (MNXM1363767; chebi:59789), C15H23N6O5S, charge 1, SMILES C[S+](CC[C@H]([NH3+])C(=O)[O-])C[C@H]1O[C@@H](N2C=NC3=C2N=CN=C3N)[C@H](O)[C@@H]1O
- C36-phenolphthiotriol A (MNXM164646; metacycM:CPD-18695), C36H66O4, charge 0, SMILES CC[C@@H](O)[C@@H](C)CCCC[C@@H](O)C[C@H](O)CCCCCCCCCCCCCCCCCCC1=CC=C(O)C=C1
EC numbers: 2.1.1.M12

The same reaction in each source database:
- MetaCyc RXN-17306: S-adenosyl-L-methionine + C36-phenolphthiotriol A => C37-phenolphthiocerol A + S-adenosyl-L-homocysteine + H+
- ModelSEED rxn45628: S-Adenosyl-L-methionine + (3R,4S,9R,11R)-29-(4-hydroxyphenyl)-4-methylnonacosane-3,9,11-triol = S-Adenosyl-homocysteine + H+ + (3R,4S,9R,11R)-29-(4-hydroxyphenyl)-3-methoxy-4-methylnonacosane-9,11-diol
